EIF5A hypusination in Cryptococcus deneoformans (strain JEC21 / ATCC MYA-565) (Cryptococcus neoformans var. neoformans serotype D)

Class: Protein modification

Member: Deoxyhypusine hydroxylase, gene LIA1 (CNL05340), UniProt P0CN10, EC 1.14.99.29
  [eIF5A protein]-deoxyhypusine + AH2 + O2 = [eIF5A protein]-hypusine + A + H2O [RHEA:14101]
  Cofactors: Fe(2+)
  Location: Cytoplasm. Nucleus
  Evidence for the pathway: by sequence model
